Kinetic measurements of one enzymatic reaction
Homo sapiens: With NADH or NADPH as one donor, and incorporation of one atom of oxygen (EC 1.14.13), CYP26A1 (O43174). Source: Expression and functional characterization of cytochrome P450 26A1, a retinoic acid hydroxylase (PMID 18992717).
  - forward direction; tissue HEK-293 cell; rate law Michaelis-Menten; recombinant; pH 7.4, 37 °C; Km(Retinoate) 1.18e-08 ± 5.5e-09 M, concentration(Retinoate) 0 to 5e-07 M, Vmax 0.02667 ± 0.001667 mol s^-1 mol^-1, concentration(unknown compound) 5e-09 M, concentration(NADPH) 0.001 M
Homo sapiens: unspecific monooxygenase (EC 1.14.14.1), CYP1A1 (P04798). Source: Identification of human cytochrome P450s involved in the formation of all-trans-retinoic acid principal metabolites (PMID 11093772).
  - forward direction; tissue liver
Homo sapiens: unspecific monooxygenase (EC 1.14.14.1), CYP2C8 (P10632). Source: Identification of human cytochrome P450s involved in the formation of all-trans-retinoic acid principal metabolites (PMID 11093772).
  - forward direction; tissue liver
Homo sapiens: unspecific monooxygenase (EC 1.14.14.1), CYP2C9 (P11712). Source: Identification of human cytochrome P450s involved in the formation of all-trans-retinoic acid principal metabolites (PMID 11093772).
  - forward direction; tissue liver
Homo sapiens: unspecific monooxygenase (EC 1.14.14.1), CYP3A5 (P20815). Source: Identification of human cytochrome P450s involved in the formation of all-trans-retinoic acid principal metabolites (PMID 11093772).
  - forward direction; tissue liver
Homo sapiens: unspecific monooxygenase (EC 1.14.14.1), CYP3A7 (P24462). Source: Identification of human cytochrome P450s involved in the formation of all-trans-retinoic acid principal metabolites (PMID 11093772).
  - forward direction; tissue liver
Homo sapiens: unspecific monooxygenase (EC 1.14.14.1), CYP2C18 (P33260). Source: Identification of human cytochrome P450s involved in the formation of all-trans-retinoic acid principal metabolites (PMID 11093772).
  - forward direction; tissue liver
Homo sapiens: unspecific monooxygenase (EC 1.14.14.1), CYP4A11 (Q02928). Source: Identification of human cytochrome P450s involved in the formation of all-trans-retinoic acid principal metabolites (PMID 11093772).
  - forward direction; tissue liver

Reaction: H+ + NADPH + O2 + Retinoate <-> H2O + NADP+ + 18-Hydroxyretinoic acid (SABIO-RK)